Nizatidine (JP19/USP/INN)
KEGG drug D00440
Also called: Acinon (TN); Axid (TN)

## Properties
Formula: C12H21N5O2S2
Exact mass: 331.1137
Mol weight: 331.46

## Efficacy
Anti-ulcerative, H2 receptor antagonist

## Diseases
Duodenal ulcer
GERD
Gastric ulcer

## Targets
HRH2

## Pathways of the targets
Calcium signaling pathway (hsa04020)
Neuroactive ligand-receptor interaction (hsa04080)
Gastric acid secretion (hsa04971)

## Class
Gastrointestinal agent
DG01975  Agents for peptic ulcer
DG01481  Histamine receptor H2 antagonist

## Classification
Anatomical Therapeutic Chemical (ATC) classification > A ALIMENTARY TRACT AND METABOLISM > A02 DRUGS FOR ACID RELATED DISORDERS > A02B DRUGS FOR PEPTIC ULCER AND GASTRO-OESOPHAGEAL REFLUX DISEASE (GORD) > A02BA H2-receptor antagonists > A02BA04 Nizatidine
USP drug classification > Gastrointestinal Agents > Histamine2 (H2) Receptor Antagonists > Nizatidine
Therapeutic category of drugs in Japan > 2  Agents affecting individual organs > 23  Digestive organ agents > 232  Peptic ulcer agents > 2325  H2 blockers
Classification of Japanese OTC drugs > Agents for digestive organs > 09 Histamine H2 receptor blocker containing drugs
Risk category of Japanese OTC drugs > First-class OTC drugs > Inorganic and organic chemicals > Nizatidine
Drug groups > Gastrointestinal agent > DG01975  Agents for peptic ulcer > DG01481  Histamine receptor H2 antagonist
Drug classes > Gastrointestinal agent > DG01481  Histamine receptor H2 antagonist
Target-based classification of drugs > G Protein-coupled receptors > Rhodopsin family > Histamine > HRH2
Drugs listed in the Japanese Pharmacopoeia > Chemicals
Rx-to-OTC switch list in the USA [br08315.html]
Rx-to-OTC switch list in Japan [br08314.html]

## Comment
Same as: C07270
Therapeutic category: 2325
ATC code: A02BA04
Product: D00440<JP/US>

## Cross-references
CAS: 76963-41-2
PubChem: 7847506
ChEBI: 7601
LigandBox: D00440
NIKKAJI: J32.887A
